EC 1.13.11.12: linoleate 13S-lipoxygenase (BRENDA) (part 2 of 5)
Reaction: alpha-linolenate + O2 = (9Z,11E,13S,15Z)-13-hydroperoxyoctadeca-9,11,15-trienoate

Metals and ions:
- Mg2+ and Ca2+ have no effect on the enzyme activity; Glycine max [Park 2020]
- specifically binds iron but not manganese; Fusarium oxysporum [Brodhun 2013]
- Al3+ (129% activity at 10 mM); Myxococcus xanthus [Qian 2017]
- Ca2+ (159% activity at 10 mM); Myxococcus xanthus [Qian 2017]
- Ca2+ (activates at 1 mM); Burkholderia thailandensis [An 2015]
- Ca2+ (isoform LOX2 exhibits 690% activity at 1 mM); Arabidopsis thaliana [Maynard 2021]
- Ca2+ (isoform LOX3 exhibits 117% activity at 1 mM); Arabidopsis thaliana [Maynard 2021]
- Ca2+ (isoform LOX6 exhibits 121% activity at 1 mM); Arabidopsis thaliana [Maynard 2021]
- cadmium (induces LOX activity. Cd-induced intracellular LOX activity increases equally along the barley root tip, while Cd-induced apoplastic LOX activity is associated mainly with the differentiation zone of the barley root tip. Cd-induced LOX activity in plants growing at 21°C increases with increasing temperatures); Hordeum vulgare [Tamas 2009]
- Cd2+ (isoform LOX2 exhibits 220% activity at 1 mM); Arabidopsis thaliana [Maynard 2021]
- Cu2+ (required for optimal activity, activates at 0.1 mM, inhibits at 1 mM); Burkholderia thailandensis [An 2015]
- Fe; Glycine max [Jacquot 2008a]
- Fe (LOX-1 exists in two oxidation states, Fe(II) and Fe(III)); Glycine max [Zheng 2010a]
- Fe (the ferric enzyme is responsible for the catalytic activity); Glycine max [Zheng 2010b]
- Fe (the iron atom in LOX is bound by four ligands, three of which are histidine residues); Aspergillus flavus [Horowitz Brown 2008]
- Fe2+ (129.79% activity at 20 mM); Glycine max [Park 2020]
- Fe2+ (159% activity at 10 mM); Myxococcus xanthus [Qian 2017]
- Fe2+ (required, a non-heme-iron-containing enzyme, inhibits at 1 mM of exogenous Fe2+); Burkholderia thailandensis [An 2015]
- Fe2+ (weakly active site-bound, required for catalysis, non-heme iron lipoxygenase); Fusarium oxysporum [Brodhun 2013]
- Fe3+ (among the conserved amino acids in sequences of both isozymes are three His, one Asn, and one Ile residue, which are essential for the binding of the atom of iron in the active site of the LOXs enzymes); Olea europaea [Padilla 2009]
- Fe3+ (the allyloxy group of compounds is oriented towards the Fe(3+)-OH moiety in the active site of the enzyme); Glycine max [Seyedi 2009]
- Fe3+ (the carbonyl group of inhibitors is oriented towards the Fe(III)-OH moiety in the active site of the enzyme); Glycine max [Sadeghian 2009]
- Iron (contains non-heme iron); Arabidopsis thaliana [Maynard 2021]
- Iron (nonheme, iron-containing dioxygenase); Pseudomonas aeruginosa [Lu 2013]
- Mg2+ (activates at 1 mM); Burkholderia thailandensis [An 2015]
- Mg2+ (isoform LOX2 exhibits 170% activity at 1 mM); Arabidopsis thaliana [Maynard 2021]
- Mg2+ (isoform LOX3 exhibits 135% activity at 1 mM); Arabidopsis thaliana [Maynard 2021]
- Mg2+ (isoform LOX4 exhibits 106% activity at 1 mM); Arabidopsis thaliana [Maynard 2021]
- Mg2+ (isoform LOX6 exhibits 142% activity at 1 mM); Arabidopsis thaliana [Maynard 2021]
- Mn2+ (118% activity at 10 mM); Myxococcus xanthus [Qian 2017]
- Na+ (158% activity at 50 mM); Myxococcus xanthus [Qian 2017]
- Zn2+ (activates at 1 mM, inhibits at 0.1 mM); Burkholderia thailandensis [An 2015]

Activators (+):
- 13-hydroperoxy-linoleic acid; Glycine max [Zheng 2010b]
- methanol (the enzyme activity is the highest when methanol is used as solvent, optimal at 6%); Burkholderia thailandensis [An 2015]

Inhibitors (-):
- 3,4-dihydro-7-hydroxycadalin, 7-hydroxycadalin, 3-hydroxyphenylacetic acid, 4-hydroxy-3-methoxyphenylacetic acid, and 3,4-dihydroxyphenylacetic acid do not inhibit the soybean lipoxygenase-1 catalyzed lipid peroxidation; Glycine max [Ha 2010]
- 4-allyloxyaniline amides designed as inhibitors on the basis of eugenol and esteragol structures. Compounds are docked in SLO active site and fixed by hydrogen bonding with two conserved His513 and Gln716. Molecular volume of the amide moiety is a major factor in inhibitory potency variation of the synthetic amides, where the hydrogen bonding of the amide group can involve in the activity of the inhibitors; Glycine max [Seyedi 2009]
- 4-methoxyphenylacetic acid esters designed as inhibitors on the basis of eugenol and esteragol structures are docked in SLO active site and show that carbonyl group of compounds is oriented toward the FeIII-OH moiety in the active site of enzyme and fixed by hydrogen bonding with hydroxyl group. Lipophilic interaction of ligand-enzyme is in charge of inhibiting the enzyme activity. Is not inhibited by 6-methoxy-2-methylene-1,2,3,4-tetrahydronaphthalene; Glycine max [Sadeghian 2009]
- LOX/4-nitroso-N,N-dimethylaniline reaction is not inhibited by inulin; Glycine max [Pastore 2009]
- chalcones exhibit superior LOX inhibitory activity than aurones. 2'-hydroxy-4-methoxy-chalcone, 2'-hydroxy-3,4,4',6'-tetramethoxy-chalcone, 2'-hydroxy-4,4',6'-trimethoxy-chalcone, 2',3,4,4',6'-pentahydroxy-chalcone, aureusidin, 4,6-dimethoxy-4'-methyl-aurone and 3',4,4',6-tetra(methoxymethyl)-aurone have no or very low LOX inhibitory activity; Glycine max [Detsi 2009]
- enzyme LOX1 is not inhibited by jasmonic acid; enzyme LOX2 is not inhibited by jasmonic acid; Lasiodiplodia theobromae [Patel 2015]
- is not inhibited by malvidin 3-O-glucoside from Vaccinium myrtillus berries; Glycine max [Knaup 2009]
- isoform LOX3 is not inhibited by traumatic acid and salicylic acid; isoform LOX4 is not inhibited by traumatic acid and salicylic acid; isoform LOX4 is not inhibited by traumatic acid and salicylic acid; Arabidopsis thaliana [Maynard 2021]
- presence of inhibitor does not change the regioselectivity of lipoxygenase-1; Glycine max [Jacquot 2008b]
- stylosin and some similar synthetic monoterpenoids show inhibitory effects on 15-LOX. A strong positive correlation is observed between 15-LOX inhibition potential and cytotoxicity of the compounds with apoptosis being the predominant mechanism of induced cell death; Homo sapiens [Goftari 2019]
- 1-(4-methoxyphenyl)-2-butanone; Glycine max [Sadeghian 2009]
- 1-(4-methoxyphenyl)acetone; Glycine max [Sadeghian 2009]
- 1-methoxy-4-(2-ethylallyl)benzene; Glycine max [Sadeghian 2009]
- 1-methoxy-4-(2-methylallyl)benzene; Glycine max [Sadeghian 2009]
- 11-thialinoleic acid (is a competitive inhibitor with respect to linoleic acid and a noncompetitive inhibitor with respect to arachidonic acid); Glycine max [Jacquot 2008b]
- 14-thialinoleic acid (is a competitive inhibitor with respect to linoleic acid); Glycine max [Jacquot 2008b]
- 2',4,6-trimethoxy-aurone; Glycine max [Detsi 2009]
- 2'-hydroxy-2,4',6'-trimethoxy-chalcone (exhibits 20% inhibition); Glycine max [Detsi 2009]
- 2'-hydroxy-2-methoxy-chalcone; Glycine max [Detsi 2009]
- 2'-hydroxy-3,4,4',6'-tetra(methoxymethoxy)-chalcone (exhibits 14.1% inhibition); Glycine max [Detsi 2009]
- 2'-hydroxy-3,4-dimethoxy-chalcone; Glycine max [Detsi 2009]
- 2'-hydroxy-3-methoxy-chalcone (exhibits 36.4% inhibition); Glycine max [Detsi 2009]
- 2'-hydroxy-4-chloro-4', 6'-dimethoxy-chalcone; Glycine max [Detsi 2009]
- 2'-hydroxy-4-chloro-chalcone; Glycine max [Detsi 2009]
- 2'-hydroxy-4-methyl-4',6'-dimethoxy-chalcone; Glycine max [Detsi 2009]
- 2'-hydroxy-4-methyl-chalcone; Glycine max [Detsi 2009]
- 2'-methoxy-aurone (exhibits 39.9% inhibition); Glycine max [Detsi 2009]
- 2-(3,4-dihydroxybenzoyl)-2,4,6-trihydroxybenzofuran-3(2H)-one (quercetin is slowly oxidized by hydroperoxides to a rather stable intermediate, 2-(3,4-dihydroxybenzoyl)-2,4,6-trihydroxybenzofuran-3(2H)-one, which still inhibits the enzymatic oxidation, probably as a chelator); Glycine max [Ha 2010]
- 2-(3-(hydroxy(phenyl)methyl)phenyl)-N-phenethylpropanamide; Glycine max [Rajic 2010]
- 2-(3-(hydroxy(phenyl)methyl)phenyl)propanoic acid; Glycine max [Rajic 2010]
- 2-(3-benzoylphenyl)-N-(cyclohexylmethyl)propanamide; Glycine max [Rajic 2010]
- 2-(3-benzoylphenyl)-N-cyclohexylpropanamide; Glycine max [Rajic 2010]
- 2-(3-benzoylphenyl)-N-cyclopentylpropanamide; Glycine max [Rajic 2010]
- 2-(3-benzoylphenyl)-N-phenethylpropanamide; Glycine max [Rajic 2010]
- 2-(3-benzylphenyl)-N,N-bis(2-hydroxyethyl)propanamide; Glycine max [Rajic 2010]
- 2-(3-benzylphenyl)-N-(2-hydroxyethyl)propanamide; Glycine max [Rajic 2010]
- 2-(3-benzylphenyl)-N-(3-hydroxypropyl)propanamide; Glycine max [Rajic 2010]
- 2-(3-benzylphenyl)-N-(cyclohexylemethyl)propanamide; Glycine max [Rajic 2010]
- 2-(3-benzylphenyl)-N-cyclohexylpropanamide; Glycine max [Rajic 2010]
- 2-(3-benzylphenyl)-N-cyclopentylpropanamide; Glycine max [Rajic 2010]
- 2-(3-benzylphenyl)-N-ethoxypropanamide; Glycine max [Rajic 2010]
- 2-(3-benzylphenyl)-N-methoxypropanamide (12% and 27.5% inhibition at 0.1 and 0.5 mM, respectively); Glycine max [Rajic 2010]
- 2-(3-benzylphenyl)-N-phenethylpropanamide; Glycine max [Rajic 2010]
- 2-(3-benzylphenyl)propanamide; Glycine max [Rajic 2010]
- 2-(3-benzylphenyl)propanoic acid; Glycine max [Rajic 2010]
- 2-dodecyl-6-hydroxybenzoic acid (C12:0, competitive inhibitor); Glycine max [Kubo 2008]
- 2-hydroxy-6-[(8E)-pentadec-8-en-1-yl]benzoic acid (C15:1, E-isomer, competitive inhibitor); Glycine max [Kubo 2008]
- 3'-methoxy-aurone (exhibits 34.9% inhibition); Glycine max [Detsi 2009]
- 4'-chloro-4, 6-dimethoxy-aurone; Glycine max [Detsi 2009]
- 4'-chloro-aurone (exhibits 26.4% inhibition); Glycine max [Detsi 2009]
- 4'-methoxy-aurone; Glycine max [Detsi 2009]
- 4'-methyl-aurone (exhibits 32.4% inhibition); Glycine max [Detsi 2009]
- 4,4',6-trimethoxy-aurone (best LOX inhibitory activity); Glycine max [Detsi 2009]
- 4-(allyloxy)phenyl benzoate; Glycine max [Seyedi 2009]
- 4-allylphenyl benzoate; Glycine max [Seyedi 2009]
- 4-Methoxyphenylacetic acid; Glycine max [Sadeghian 2009]
- 4-methyl-2-(4-methylpiperazinyl)pyrimido[4,5-b]benzothiazine; Homo sapiens [Goftari 2019]
- 6-(2'-ethylheptyl)salicylic acid; Glycine max [Kubo 2008]
- 6-(4',8'-dimethylnonyl) salicylic acid; Glycine max [Kubo 2008]
- 6-[2'-(2'',4'',5''-trihydroxyphenyl)etyl]salicylic acid (inhibits lipoxygenase-catalyzed oxidation of linoleic acid, but to a lesser extent compared to 6-pentadecanylsalicylic acid); Glycine max [Kubo 2008]
- 6-[2'-(2'',4''-dihydroxyphenyl)ethyl]salicylic acid (inhibits lipoxygenase-catalyzed oxidation of linoleic acid, but to a lesser extent compared to 6-pentadecanylsalicylic acid); Glycine max [Kubo 2008]
- 6-[2'-(2'',5''-dihydroxyphenyl)ethyl]salicylic acid (inhibits lipoxygenase-catalyzed oxidation of linoleic acid, but to a lesser extent compared to 6-pentadecanylsalicylic acid); Glycine max [Kubo 2008]
- 6-[2'-(3'',4''-dihydroxyphenyl)ethyl]salicylic acid (inhibits lipoxygenase-catalyzed oxidation of linoleic acid, but to a lesser extent compared to 6-pentadecanylsalicylic acid); Glycine max [Kubo 2008]
- 6-[8(Z),11(Z),14-pentadecatrienyl]salicylic acid (from Anacardium occidentale); Glycine max [Kubo 2008]
- 6-[8(Z),11(Z)-pentadecadienyl]salicylic acid (from Anacardium occidentale); Glycine max [Kubo 2008]
- 6-[8(Z)-pentadecenyl]salicylic acid (from Anacardium occidentale); Glycine max [Kubo 2008]
- 6-pentadecanylsalicylic acid (competitive inhibitor, dose-dependent inhibitory effect); Glycine max [Kubo 2008]
- adamantyl caffeate (IC50 value of cytotoxicity against PC-3 cells, 24 h, is 0.074 mM); Homo sapiens [Goftari 2019]
- alpha-tocopherol (competitive inhibition of the LOX/4-nitroso-N,N-dimethylaniline reaction); Glycine max [Pastore 2009]
- apigenin (uncompetitive inhibition of the LOX/4-nitroso-N,N-dimethylaniline reaction); Glycine max [Pastore 2009]
- beta-carotene; Glycine max [Pastore 2009]
- bornyl vanillate (IC50 value of cytotoxicity against PC-3 cells, 24 h, is 0.401 mM); Homo sapiens [Goftari 2019]
- butyl 2-(4-methoxyphenyl)acetate; Glycine max [Sadeghian 2009]
- caffeic acid; Glycine max [Detsi 2009, Rajic 2010]
- catechin (competitive inhibition of the LOX/4-nitroso-N,N-dimethylaniline reaction); Glycine max [Pastore 2009]
- Cd2+ (complete inhibition at 1 mM; complete inhibition at 1 mM; complete inhibition at 1 mM); Arabidopsis thaliana [Maynard 2021]
- cis-(+)-12-oxophytodienoic acid (isoform LOX2 exhibits 64% residual activity at 2.8 mM; isoform LOX3 exhibits 60% residual activity at 2.8 mM; isoform LOX4 exhibits 21% residual activity at 2.8 mM; isoform LOX6 exhibits 50% residual activity at 2.8 mM); Arabidopsis thaliana [Maynard 2021]
- Co2+ (inhibits at 1 mM); Burkholderia thailandensis [An 2015]
- Cu2+ (about 70% inhibition at 20 mM); Glycine max [Park 2020]
- Cu2+ (complete inhibition at 1 mM; complete inhibition at 1 mM; complete inhibition at 1 mM; isoform LOX2 exhibits 50% residual activity at 1 mM); Arabidopsis thaliana [Maynard 2021]
- Cu2+ (inhibits Oep2LOX2 by 49%); Olea europaea [Padilla 2009]
- Cu2+ (required for optimal activity, activates at 0.1 mM, inhibits at 1 mM); Burkholderia thailandensis [An 2015]
- cyanidin (from Aronia melanocarpa concentrate, inhibits in a concentration-dependent manner); Glycine max [Knaup 2009]
- cyanidin 3-O-arabinoside (from Aronia melanocarpa concentrate, inhibits in a concentration-dependent manner); Glycine max [Knaup 2009]
- cyanidin 3-O-galactoside (from Aronia melanocarpa concentrate, inhibits in a concentration-dependent manner); Glycine max [Knaup 2009]
- cyanidin 3-O-glucoside (from Aronia melanocarpa concentrate, inhibits in a concentration-dependent manner); Glycine max [Knaup 2009]
- cyclohexyl 2-(4-methoxyphenyl)acetate; Glycine max [Sadeghian 2009]
- cyclopentyl 2-(4-methoxyphenyl)acetate; Glycine max [Sadeghian 2009]
- delphinidin (from Vaccinium myrtillus berries, inhibits in a concentration-dependent manner); Glycine max [Knaup 2009]
- delphinidin 3-O-arabinoside (from Vaccinium myrtillus berries, inhibits in a concentration-dependent manner); Glycine max [Knaup 2009]
- delphinidin 3-O-galactoside (from Vaccinium myrtillus berries, most effective inhibitor, uncompetitive type, inhibits in a concentration-dependent manner); Glycine max [Knaup 2009]
- delphinidin 3-O-glucoside (from Vaccinium myrtillus berries, most effective inhibitor, uncompetitive type, inhibits in a concentration-dependent manner); Glycine max [Knaup 2009]
- esteragol; Glycine max [Sadeghian 2009]
- estragol; Glycine max [Seyedi 2009]
- ethyl 2-(4-methoxyphenyl)acetate; Glycine max [Sadeghian 2009]
- eugenol; Glycine max [Seyedi 2009, Sadeghian 2009]
- eugenyl benzoate; Glycine max [Seyedi 2009]
- Fe2+ (inhibits at 1 mM); Burkholderia thailandensis [An 2015]
- Fe3+ (complete inhibition at 10 mM); Myxococcus xanthus [Qian 2017]
- Fe3+ (slight inactivation); Olea europaea [Padilla 2009]
- fenchyl caffeate (IC50 value of cytotoxicity against PC-3 cells, 24 h, is 0.089 mM); Homo sapiens [Goftari 2019]
- ferulic acid (noncompetitive inhibition of the LOX/4-nitroso-N,N-dimethylaniline reaction); Glycine max [Pastore 2009]
- gallic acid (competitive inhibition of the LOX/4-nitroso-N,N-dimethylaniline reaction); Glycine max [Pastore 2009]
- glutathione; Glycine max [Pastore 2009]
- hexyl 2-(4-methoxyphenyl)acetate; Glycine max [Sadeghian 2009]
- Hg2+ (about 80% inhibition at 20 mM); Glycine max [Park 2020]
- Hg2+ (inhibits Oep1LOX2 by 60% and totally inactivates Oep2LOX2); Olea europaea [Padilla 2009]
- isobutyl 2-(4-methoxyphenyl)acetate; Glycine max [Sadeghian 2009]
- isopropyl 2-(4-methoxyphenyl)acetate; Glycine max [Sadeghian 2009]
- K+ (38% residual activity at 50 mM); Myxococcus xanthus [Qian 2017]
- kaempferol; Glycine max [Ha 2010]
- Ketoprofen; Glycine max [Rajic 2010]
- L-ascorbic acid (noncompetitive inhibition of the LOX/4-nitroso-N,N-dimethylaniline reaction); Glycine max [Pastore 2009]
- lauric acid; Glycine max [Keereetaweep 2010]
- lauroylethanolamide; Glycine max [Keereetaweep 2010]
- methyl jasmonate (isoform LOX2 exhibits 87% residual activity at 2.8 mM; isoform LOX3 exhibits 85% residual activity at 2.8 mM; isoform LOX4 exhibits 95% residual activity at 2.8 mM; isoform LOX6 exhibits 94% residual activity at 2.8 mM); Arabidopsis thaliana [Maynard 2021]
- methyleugenol; Glycine max [Seyedi 2009, Sadeghian 2009]
- N-(cyclohexylmethyl)-2-{3-[hydroxy(phenyl)methyl]phenyl}propanamide; Glycine max [Rajic 2010]
- N-benzhydryl-2-(3-(hydroxy(phenyl)methyl)phenyl)propanamide; Glycine max [Rajic 2010]
- N-benzhydryl-2-(3-benzoylphenyl)propanamide; Glycine max [Rajic 2010]
- N-benzhydryl-2-(3-benzylphenyl)propanamide; Glycine max [Rajic 2010]
- N-benzyl-2-(3-(hydroxy(phenyl)methyl)phenyl)propanamide; Glycine max [Rajic 2010]
- N-benzyl-2-(3-benzoylphenyl)propanamide; Glycine max [Rajic 2010]
- N-benzyl-2-(3-benzylphenyl)propanamide; Glycine max [Rajic 2010]
- N-benzyloxy-2-(3-benzylphenyl)propanamide; Glycine max [Rajic 2010]
- N-cyclohexyl-2-(3-(hydroxy(phenyl)methyl)phenyl)propanamide; Glycine max [Rajic 2010]
- N-cyclopentyl-2-(3-(hydroxy(phenyl)methyl)phenyl)propanamide; Glycine max [Rajic 2010]
- N-ethylmaleimide (isoform LOX2 exhibits 84% residual activity at 2.8 mM; isoform LOX3 exhibits 51% residual activity at 2.8 mM; isoform LOX4 exhibits 11% residual activity at 2.8 mM; isoform LOX6 exhibits 47% residual activity at 2.8 mM); Arabidopsis thaliana [Maynard 2021]
- N-hydroxy-2-(3-(hydroxy(phenyl)methyl)phenyl)propanamide; Glycine max [Rajic 2010]
- n-propyl gallate (causes a strong inhibition of the LOX-catalyzed enzymatic reaction); Hordeum vulgare [Tamas 2009]
- N1-(4-(allyloxy) phenyl)-1-admantancarboxamide (best inhibitor); Glycine max [Seyedi 2009]
- N1-(4-(allyloxy) phenyl)-1-cyclobutanecarboxamide; Glycine max [Seyedi 2009]
- N1-(4-(allyloxy) phenyl)-1-cyclohexanecarboxamide; Glycine max [Seyedi 2009]
- N1-(4-(allyloxy) phenyl)-1-cyclopantanecarboxamide; Glycine max [Seyedi 2009]
- N1-(4-(allyloxy) phenyl)-1-cyclopropanecarboxamide; Glycine max [Seyedi 2009]
- N1-(4-(allyloxy) phenyl)-2-methylpropanamide; Glycine max [Seyedi 2009]
- N1-(4-(allyloxy) phenyl)-3-chlorobenzamide; Glycine max [Seyedi 2009]
- N1-(4-(allyloxy) phenyl)-3-fluorobenzamide; Glycine max [Seyedi 2009]
- N1-(4-(allyloxy) phenyl)-3-methoxybenzamide; Glycine max [Seyedi 2009]
- N1-(4-(allyloxy) phenyl)-3-methylbenzamide; Glycine max [Seyedi 2009]
- N1-(4-(allyloxy) phenyl)-4-chlorobenzamide; Glycine max [Seyedi 2009]
- N1-(4-(allyloxy) phenyl)-4-fluorobenzamide; Glycine max [Seyedi 2009]
- N1-(4-(allyloxy) phenyl)-4-methoxybenzamide; Glycine max [Seyedi 2009]
- N1-(4-(allyloxy) phenyl)-4-methylbenzamide; Glycine max [Seyedi 2009]
- N1-(4-(allyloxy) phenyl)benzamide; Glycine max [Seyedi 2009]
- NDGA; Glycine max [Zheng 2010a]
- Ni2+ (inhibits at 1 mM); Burkholderia thailandensis [An 2015]
- nordihydroguaiaretic acid; Glycine max [Detsi 2009]
- nordihydroguaiaretic acid (is a noncompetitive inhibitor); Olea europaea [Palmieri-Thiers 2009]
- PD146176; Homo sapiens [Cimen 2009]
- pentyl 2-(4-methoxyphenyl)acetate (long chain and lipophile 4-methoxyphenylacetic acid ester, behaves as the best SLO inhibitor); Glycine max [Sadeghian 2009]
- peonidin (from Vaccinium macrocarpon juice, inhibits in a concentration-dependent manner); Glycine max [Knaup 2009]
- peonidin 3-O-arabinoside (from Vaccinium macrocarpon juice, inhibits in a concentration-dependent manner); Glycine max [Knaup 2009]
- peonidin 3-O-galactoside (from Vaccinium macrocarpon juice, inhibits in a concentration-dependent manner); Glycine max [Knaup 2009]
- peonidin 3-O-glucoside (from Vaccinium macrocarpon juice, inhibits in a concentration-dependent manner); Glycine max [Knaup 2009]
- Phenidone (inhibits the LOX-dependent defence response of the plant, whereby this inhibition can influence the behaviour of members of the associated insect community. Plants treated with phenidone are less attractive to Cotesia glomerata parasitoids than controls. Herbivores Pieris rapae and Pieris brassicae are less sensitive to changes in plant metabolic profiles induced by caterpillar feeding and LOX inhibition respectively than their natural enemy Cotesia glomerata. Preference of Plutella xylostella for Pieris rapae-infested plants over uninfested plants is LOX dependent, since phenidone treatment of uninfested and infested plants eliminates the preference. The inhibitor reduces the accumulation of internal signalling compounds in the octadecanoid pathway of the plant downstream of the step catalysed by LOX, i.e. 12-oxo-phytodienoic acid and jasmonic acid); Brassica oleracea var. gemmifera [Bruinsma 2010]
- propyl 2-(4-methoxyphenyl)acetate; Glycine max [Sadeghian 2009]
- propyl gallate (almost complete inhibition (99%) in the presence of 1 mM propyl gallate); Triticum turgidum subsp. durum [Menga 2020]
- propyl gallate (is a competitive inhibitor); Olea europaea [Palmieri-Thiers 2009]
- quercetin (noncompetitive inhibition by initially reducing the ferric form of the enzyme to an inactive ferrous form); Glycine max [Ha 2010]
- resveratrol (uncompetitive inhibition of the LOX/4-nitroso-N,N-dimethylaniline reaction); Glycine max [Pastore 2009]
- rutin; Glycine max [Ha 2010]
- Salicylhydroxamic acid (70% inhibition in the presence of 1 mM salicylhydroxamic acid); Triticum turgidum subsp. durum [Menga 2020]
- salicylic acid (isoform LOX2 exhibits 96% residual activity at 2.8 mM); Arabidopsis thaliana [Maynard 2021]
- sec-butyl 2-(4-methoxyphenyl)acetate; Glycine max [Sadeghian 2009]
- stylosin (IC50 value of cytotoxicity against PC-3 cells, 24 h, is 0.101 mM); Homo sapiens [Goftari 2019]
- tert-butyl 2-(4-methoxyphenyl)acetate; Glycine max [Sadeghian 2009]
- traumatic acid (isoform LOX2 exhibits 95% residual activity at 2.8 mM); Arabidopsis thaliana [Maynard 2021]
- Trolox (noncompetitive inhibition of the LOX/4-nitroso-N,N-dimethylaniline reaction. At physiological pH 7.0 the LOX/4-nitroso-N,N-dimethylaniline assay is more sensitive to trolox inhibition); Glycine max [Pastore 2009]
- Zn2+ (53% residual activity at 50 mM); Myxococcus xanthus [Qian 2017]
- Zn2+ (activates at 1 mM, inhibits at 0.1 mM); Burkholderia thailandensis [An 2015]
- Zn2+ (complete inhibition at 20 mM); Glycine max [Park 2020]

Ki:
- 0.0005 mM for lauroylethanolamide (using linoleate as substrate, in 0.1 M borate (pH 9.0), temperature not specified in the publication); Glycine max [Keereetaweep 2010]
- 0.0006 mM for lauroylethanolamide (using N-linoleoylethanolamide as substrate, in 0.1 M borate (pH 9.0), temperature not specified in the publication); Glycine max [Keereetaweep 2010]
- 0.0007 mM for lauroylethanolamide (using N-linolenoylethanolamide as substrate, in 0.1 M borate (pH 9.0), temperature not specified in the publication); Glycine max [Keereetaweep 2010]
- 0.0009 mM for lauroylethanolamide (using alpha-linolenate as substrate, in 0.1 M borate (pH 9.0), temperature not specified in the publication); Glycine max [Keereetaweep 2010]
- 0.00188 mM for propyl gallate (pH 6.0, 25°C); Olea europaea [Palmieri-Thiers 2009]
- 0.0028 mM for 2-hydroxy-6-[(8E)-pentadec-8-en-1-yl]benzoic acid (pH 9.0); Glycine max [Kubo 2008]
- 0.00409 mM for nordihydroguaiaretic acid (pH 6.0, 25°C); Olea europaea [Palmieri-Thiers 2009]
- 0.0064 mM for 6-pentadecanylsalicylic acid (pH 9.0); Glycine max [Kubo 2008]
- 0.0084 mM for lauric acid (using N-linoleoylethanolamide as substrate, in 0.1 M borate (pH 9.0), temperature not specified in the publication); Glycine max [Keereetaweep 2010]
- 0.0096 mM for 2-dodecyl-6-hydroxybenzoic acid (pH 9.0); Glycine max [Kubo 2008]
- 0.0121 mM for lauric acid (using linoleate as substrate, in 0.1 M borate (pH 9.0), temperature not specified in the publication); Glycine max [Keereetaweep 2010]
- 0.0146 mM for lauric acid (using N-linolenoylethanolamide as substrate, in 0.1 M borate (pH 9.0), temperature not specified in the publication); Glycine max [Keereetaweep 2010]
- 0.015 mM for lauric acid (using alpha-linolenate as substrate, in 0.1 M borate (pH 9.0), temperature not specified in the publication); Glycine max [Keereetaweep 2010]
- 0.022 mM for 11-thialinoleic acid; Glycine max [Jacquot 2008b]
- 0.035 mM for 14-thialinoleic acid; Glycine max [Jacquot 2008b]
- 1.1 mM for alpha-tocopherol; Glycine max [Pastore 2009]
- 1.7 mM for resveratrol; Glycine max [Pastore 2009]
- 10.7 mM for ferulic acid; Glycine max [Pastore 2009]
- 13.6 mM for catechin; Glycine max [Pastore 2009]
- 14 mM for L-ascorbic acid; Glycine max [Pastore 2009]
- 3.4 mM for apigenin; Glycine max [Pastore 2009]
- 6.7 mM for gallic acid; Glycine max [Pastore 2009]
- 7 mM for Trolox; Glycine max [Pastore 2009]

IC50:
- 0.00043 mM for delphinidin 3-O-glucoside; Glycine max [Knaup 2009]
- 0.00046 mM for delphinidin 3-O-galactoside; Glycine max [Knaup 2009]
- 0.00067 mM for N1-(4-(allyloxy) phenyl)-1-admantancarboxamide (pH 9.0, 20°C); Glycine max [Seyedi 2009]
- 0.0019 mM for pentyl 2-(4-methoxyphenyl)acetate (pH 9.0, 20°C); Glycine max [Sadeghian 2009]
- 0.00207 mM for 2-dodecyl-6-hydroxybenzoic acid (pH 9.0); Glycine max [Kubo 2008]
- 0.0022 mM for N1-(4-(allyloxy) phenyl)-1-cyclobutanecarboxamide (pH 9.0, 20°C); Glycine max [Seyedi 2009]
- 0.0033 mM for N1-(4-(allyloxy) phenyl)benzamide (pH 9.0, 20°C); Glycine max [Seyedi 2009]
- 0.0038 mM for butyl 2-(4-methoxyphenyl)acetate (pH 9.0, 20°C); Glycine max [Sadeghian 2009]
- 0.0038 mM for N1-(4-(allyloxy) phenyl)-4-fluorobenzamide (pH 9.0, 20°C); Glycine max [Seyedi 2009]
- 0.0041 mM for N1-(4-(allyloxy) phenyl)-1-cyclopantanecarboxamide (pH 9.0, 20°C); Glycine max [Seyedi 2009]
- 0.0048 mM for quercetin (in 0.1M Tris-HCl (pH 8.0), at 25°C); Glycine max [Ha 2010]
- 0.0056 mM for N1-(4-(allyloxy) phenyl)-3-fluorobenzamide (pH 9.0, 20°C); Glycine max [Seyedi 2009]
- 0.0061 mM for N1-(4-(allyloxy) phenyl)-1-cyclopropanecarboxamide (pH 9.0, 20°C); Glycine max [Seyedi 2009]
- 0.0062 mM for 4-(allyloxy)phenyl benzoate (pH 9.0, 20°C); Glycine max [Seyedi 2009]
- 0.0064 mM for N1-(4-(allyloxy) phenyl)-1-cyclohexanecarboxamide (pH 9.0, 20°C); Glycine max [Seyedi 2009]
- 0.0067 mM for 4-allylphenyl benzoate (pH 9.0, 20°C); Glycine max [Seyedi 2009]
- 0.0067 mM for N1-(4-(allyloxy) phenyl)-3-methylbenzamide (pH 9.0, 20°C); Glycine max [Seyedi 2009]
- 0.0068 mM for 2-hydroxy-6-[(8E)-pentadec-8-en-1-yl]benzoic acid (pH 9.0); Glycine max [Kubo 2008]
- 0.007 mM for eugenyl benzoate (pH 9.0, 20°C); Glycine max [Seyedi 2009]
- 0.0078 mM for beta-carotene; Glycine max [Pastore 2009]
- 0.0081 mM for N1-(4-(allyloxy) phenyl)-3-chlorobenzamide (pH 9.0, 20°C); Glycine max [Seyedi 2009]
- 0.0088 mM for N1-(4-(allyloxy) phenyl)-4-chlorobenzamide (pH 9.0, 20°C); Glycine max [Seyedi 2009]
- 0.0101 mM for N1-(4-(allyloxy) phenyl)-4-methylbenzamide (pH 9.0, 20°C); Glycine max [Seyedi 2009]
- 0.0105 mM for 6-(4',8'-dimethylnonyl) salicylic acid (pH 9.0); Glycine max [Kubo 2008]
- 0.011 mM for fenchyl caffeate (pH 7.0, 25°C); Homo sapiens [Goftari 2019]
- 0.0116 mM for propyl 2-(4-methoxyphenyl)acetate (pH 9.0, 20°C); Glycine max [Sadeghian 2009]
- 0.0129 mM for N1-(4-(allyloxy) phenyl)-2-methylpropanamide (pH 9.0, 20°C); Glycine max [Seyedi 2009]
- 0.0138 mM for N1-(4-(allyloxy) phenyl)-4-methoxybenzamide (pH 9.0, 20°C); Glycine max [Seyedi 2009]
- 0.0143 mM for 6-pentadecanylsalicylic acid (pH 9.0); Glycine max [Kubo 2008]
- 0.017 mM for N1-(4-(allyloxy) phenyl)-3-methoxybenzamide (pH 9.0, 20°C); Glycine max [Seyedi 2009]
- 0.0171 mM for 4-methyl-2-(4-methylpiperazinyl)pyrimido[4,5-b]benzothiazine (pH 7.0, 25°C); Homo sapiens [Goftari 2019]
- 0.0188 mM for 6-(2'-ethylheptyl)salicylic acid (pH 9.0); Glycine max [Kubo 2008]
- 0.0197 mM for glutathione; Glycine max [Pastore 2009]
- 0.0205 mM for N-benzhydryl-2-(3-(hydroxy(phenyl)methyl)phenyl)propanamide (25°C, pH not specified in the publication); Glycine max [Rajic 2010]
- 0.0261 mM for adamantyl caffeate (pH 7.0, 25°C); Homo sapiens [Goftari 2019]
- 0.032 mM for ethyl 2-(4-methoxyphenyl)acetate; Glycine max [Sadeghian 2009]
- 0.033 mM for 1-(4-methoxyphenyl)-2-butanone (pH 9.0, 20°C); Glycine max [Sadeghian 2009]
- 0.0344 mM for isopropyl 2-(4-methoxyphenyl)acetate (pH 9.0, 20°C); Glycine max [Sadeghian 2009]
- 0.035 mM for hexyl 2-(4-methoxyphenyl)acetate (pH 9.0, 20°C); Glycine max [Sadeghian 2009]
- 0.0357 mM for sec-butyl 2-(4-methoxyphenyl)acetate (pH 9.0, 20°C); Glycine max [Sadeghian 2009]
- 0.0375 mM for 2-(3-benzylphenyl)-N-cyclohexylpropanamide (25°C, pH not specified in the publication); Glycine max [Rajic 2010]
- 0.0382 mM for eugenol (pH 9.0, 20°C); Glycine max [Seyedi 2009, Sadeghian 2009]
- 0.0387 mM for tert-butyl 2-(4-methoxyphenyl)acetate (pH 9.0, 20°C); Glycine max [Sadeghian 2009]
- 0.04 mM for nordihydroguaiaretic acid (at pH 9.0); Glycine max [Detsi 2009]
- 0.043 mM for 1-(4-methoxyphenyl)acetone (pH 9.0, 20°C); Glycine max [Sadeghian 2009]
- 0.043 mM for 2-(3-benzylphenyl)-N-phenethylpropanamide (25°C, pH not specified in the publication); Glycine max [Rajic 2010]
- 0.048 mM for cis-(+)-12-oxophytodienoic acid (isoform LOX4, at pH 7.2 and 25°C); Arabidopsis thaliana [Maynard 2021]
- 0.05 mM for 4,4',6-trimethoxy-aurone (at pH 9.0); Glycine max [Detsi 2009]
- 0.05 mM for N-benzhydryl-2-(3-benzylphenyl)propanamide (25°C, pH not specified in the publication); Glycine max [Rajic 2010]
- 0.0525 mM for 2'-hydroxy-4-methyl-chalcone (at pH 9.0); Glycine max [Detsi 2009]
- 0.053 mM for 2'-hydroxy-4-methyl-4',6'-dimethoxy-chalcone (at pH 9.0); Glycine max [Detsi 2009]
- 0.053 mM for 2-(3-benzoylphenyl)-N-(cyclohexylmethyl)propanamide (25°C, pH not specified in the publication); Glycine max [Rajic 2010]
- 0.056 mM for 2'-hydroxy-4-chloro-chalcone (at pH 9.0); Glycine max [Detsi 2009]
- 0.0562 mM for 4-Methoxyphenylacetic acid (pH 9.0, 20°C); Glycine max [Sadeghian 2009]
- 0.0565 mM for cyclopentyl 2-(4-methoxyphenyl)acetate (pH 9.0, 20°C); Glycine max [Sadeghian 2009]
- 0.0615 mM for 2-(3-benzoylphenyl)-N-cyclopentylpropanamide (25°C, pH not specified in the publication); Glycine max [Rajic 2010]
- 0.064 mM for cyclohexyl 2-(4-methoxyphenyl)acetate (pH 9.0, 20°C); Glycine max [Sadeghian 2009]
- 0.0641 mM for esteragol (pH 9.0, 20°C); Glycine max [Sadeghian 2009]
- 0.0641 mM for estragol (pH 9.0, 20°C); Glycine max [Seyedi 2009]
- 0.0645 mM for N-benzhydryl-2-(3-benzoylphenyl)propanamide (25°C, pH not specified in the publication); Glycine max [Rajic 2010]
- 0.065 mM for 2-(3-benzoylphenyl)-N-phenethylpropanamide (25°C, pH not specified in the publication); Glycine max [Rajic 2010]
- 0.0668 mM for stylosin (pH 7.0, 25°C); Homo sapiens [Goftari 2019]
- 0.0675 mM for 2'-hydroxy-3,4-dimethoxy-chalcone (at pH 9.0); Glycine max [Detsi 2009]
- 0.07 mM for 4'-methoxy-aurone (at pH 9.0); Glycine max [Detsi 2009]
- 0.0745 mM for N-benzyl-2-(3-benzylphenyl)propanamide (25°C, pH not specified in the publication); Glycine max [Rajic 2010]
- 0.08 mM for 2-(3-benzylphenyl)-N-(cyclohexylemethyl)propanamide (25°C, pH not specified in the publication); Glycine max [Rajic 2010]
- 0.082 mM for 2'-hydroxy-4-chloro-4', 6'-dimethoxy-chalcone (at pH 9.0); Glycine max [Detsi 2009]
- 0.082 mM for 2-(3-benzylphenyl)-N-cyclopentylpropanamide (25°C, pH not specified in the publication); Glycine max [Rajic 2010]
- 0.0875 mM for N-benzyl-2-(3-benzoylphenyl)propanamide (25°C, pH not specified in the publication); Glycine max [Rajic 2010]
- 0.0881 mM for isobutyl 2-(4-methoxyphenyl)acetate (pH 9.0, 20°C); Glycine max [Sadeghian 2009]
- 0.0961 mM for methyleugenol (pH 9.0, 20°C); Glycine max [Seyedi 2009, Sadeghian 2009]
- 0.1 mM for 2',4,6-trimethoxy-aurone (at pH 9.0); Glycine max [Detsi 2009]
- 0.1 mM for 2'-hydroxy-2-methoxy-chalcone (at pH 9.0); Glycine max [Detsi 2009]

References:
[Horowitz Brown 2008] Horowitz Brown, S.; Zarnowski, R.; Sharpee, W.C.; Keller, N.P. Morphological transitions governed by density dependence and lipoxygenase activity in Aspergillus flavus (2008), Appl. Environ. Microbiol., 74, 5674-5685.
[Palmieri-Thiers 2009] Palmieri-Thiers, C.; Canaan, S.; Brunini, V.; Lorenzi, V.; Tomi, F.; Desseyn, J.L.; Garscha, U.; Oliw, E.H.; Berti, L.; Maury, J. A lipoxygenase with dual positional specificity is expressed in olives (Olea europaea L.) during ripening (2009), Biochim. Biophys. Acta, 1791, 339-346.
[Jacquot 2008a] Jacquot, C.; Peng, S.; van der Donk, W.A. Kinetic isotope effects in the oxidation of arachidonic acid by soybean lipoxygenase-1 (2008), Bioorg. Med. Chem. Lett., 18, 5959-5962.
[Seyedi 2009] Seyedi, S.M.; Jafari, Z.; Attaran, N.; Sadeghian, H.; Saberi, M.R.; Riazi, M.M. Design, synthesis and SAR studies of 4-allyoxyaniline amides as potent 15-lipoxygenase inhibitors (2009), Bioorg. Med. Chem., 17, 1614-1622.
[Sadeghian 2009] Sadeghian, H.; Attaran, N.; Jafari, Z.; Saberi, M.R.; Pordel, M.; Riazi, M.M. Design and synthesis of 4-methoxyphenylacetic acid esters as 15-lipoxygenase inhibitors and SAR comparative studies of them (2009), Bioorg. Med. Chem., 17, 2327-2335.
[Detsi 2009] Detsi, A.; Majdalani, M.; Kontogiorgis, C.A.; Hadjipavlou-Litina, D.; Kefalas, P. Natural and synthetic 2-hydroxy-chalcones and aurones: Synthesis, characterization and evaluation of the antioxidant and soybean lipoxygenase inhibitory activity (2009), Bioorg. Med. Chem., 17, 8073-8085.
[Cimen 2009] Cimen, I.; Tuncay, S.; Banerjee, S. 15-Lipoxygenase-1 expression suppresses the invasive properties of colorectal carcinoma cell lines HCT-116 and HT-29 (2009), Cancer Sci., 100, 2283-2291.
[Pastore 2009] Pastore, D.; Laus, M.N.; Tozzi, D.; Fogliano, V.; Soccio, M.; Flagella, Z. New tool to evaluate a comprehensive antioxidant activity in food extracts: Bleaching of 4-nitroso-N,N-dimethylaniline catalyzed by soybean lipoxygenase-1 (2009), J. Agric. Food Chem., 28, 9682-9292.
[Padilla 2009] Padilla, M.N.; Hernandez, M.L.; Sanz, C.; Martínez-Rivas, J.M. Functional characterization of two 13-lipoxygenase genes from olive fruit in relation to the biosynthesis of volatile compounds of virgin olive oil (2009), J. Agric. Food Chem., 57, 9097-9107.
[Knaup 2009] Knaup, B.; Oehme, A.; Valotis, A.; Schreier, P. Anthocyanins as lipoxygenase inhibitors (2009), Mol. Nutr. Food Res., 53, 617-624.
[Bruinsma 2010] Bruinsma, M.; van Broekhoven, S.; Poelman, E.H.; Posthumus, M.A.; Mueller, M.J.; van Loon, J.J.; Dicke, M. Inhibition of lipoxygenase affects induction of both direct and indirect plant defences against herbivorous insects (2010), Oecologia, 162, 393-404.
[Jacquot 2008b] Jacquot, C.; McGinley, C.M.; Plata, E.; Holman, T.R.; van der Donk, W.A. Synthesis of 11-thialinoleic acid and 14-thialinoleic acid, inhibitors of soybean and human lipoxygenases (2008), Org. Biomol. Chem., 6, 4242-4252.
[Tamas 2009] Tamas, L.; Dudikova, J.; Durcekova, K.; Haluskova, L.; Huttova, J.; Mistrik, I. Effect of cadmium and temperature on the lipoxygenase activity in barley root tip (2009), Protoplasma, 235, 17-25.
[Kubo 2008] Kubo, I.; Ha, T.J.; Tsujimoto, K.; Tocoli, F.E.; Green, I.R. Evaluation of lipoxygenase inhibitory activity of anacardic acids (2008), Z. Naturforsch. C, 63, 539-546.
[Ha 2010] Ha, T.J.; Shimizu, K.; Ogura, T.; Kubo, I. Inhibition mode of soybean lipoxygenase-1 by quercetin (2010), Chem. Biodivers., 7, 1893-1903.
[Rajic 2010] Rajic, Z.; Hadjipavlou-Litina, D.; Pontiki, E.; Kralj, M.; Suman, L.; Zorc, B. The novel ketoprofen amides--synthesis and biological evaluation as antioxidants, lipoxygenase inhibitors and cytostatic agents (2010), Chem. Biol. Drug Des., 75, 641-652.
[Keereetaweep 2010] Keereetaweep, J.; Kilaru, A.; Feussner, I.; Venables, B.J.; Chapman, K.D. Lauroylethanolamide is a potent competitive inhibitor of lipoxygenase activity (2010), FEBS Lett., 584, 3215-3222.
[Zheng 2010a] Zheng, Y.; Brash, A.R. Formation of a cyclopropyl epoxide via a leukotriene A synthase-related pathway in an anaerobic reaction of soybean lipoxygenase-1 with 15S-hydroperoxyeicosatetraenoic acid: evidence that oxygen access is a determinant of secondary reactions with fatty acid hydroperoxides (2010), J. Biol. Chem., 285, 13427-13436.
[Zheng 2010b] Zheng, Y.; Brash, A.R. On the role of molecular oxygen in lipoxygenase activation: comparison and contrast of epidermal lipoxygenase-3 with soybean lipoxygenase-1 (2010), J. Biol. Chem., 285, 39876-39887.
[Lu 2013] Lu, X.; Zhang, J.; Liu, S.; Zhang, D.; Xu, Z.; Wu, J.; Li, J.; Du, G.; Chen, J. Overproduction, purification, and characterization of extracellular lipoxygenase of Pseudomonas aeruginosa in Escherichia coli (2013), Appl. Microbiol. Biotechnol., 97, 5793-5800.
[Brodhun 2013] Brodhun, F.; Cristobal-Sarramian, A.; Zabel, S.; Newie, J.; Hamberg, M.; Feussner, I. An iron 13S-lipoxygenase with an alpha-linolenic acid specific hydroperoxidase activity from Fusarium oxysporum (2013), PLoS ONE, 8, e64919.
[Patel 2015] Patel, D.D.; Patel, R.R.; Thakkar, V.R. Purification, characterization and application of lipoxygenase isoenzymes from Lasiodiplodia theobromae (2015), Appl. Biochem. Biotechnol., 175, 513-525 .
[An 2015] An, J.U.; Kim, B.J.; Hong, S.H.; Oh, D.K. Characterization of an omega-6 linoleate lipoxygenase from Burkholderia thailandensis and its application in the production of 13-hydroxyoctadecadienoic acid (2015), Appl. Microbiol. Biotechnol., 99, 5487-5497 .
[Park 2020] Park, J.Y.; Kim, C.H.; Choi, Y.; Park, K.M.; Chang, P.S. Catalytic characterization of heterodimeric linoleate 13S-lipoxygenase from black soybean (Glycine max (L.) Merr.) (2020), Enzyme Microb. Technol., 139, 109595 .
[Maynard 2021] Maynard, D.; Chibani, K.; Schmidtpott, S.; Seidel, T.; Spross, J.; Viehhauser, A.; Dietz, K.J. Biochemical characterization of 13-lipoxygenases of Arabidopsis thaliana (2021), Int. J. Mol. Sci., 22, 10237 .
[Goftari 2019] Goftari, S.N.; Sadeghian, H.; Bahrami, A.R.; Maleki, F.; Matin, M.M. Stylosin and some of its synthetic derivatives induce apoptosis in prostate cancer cells as 15-lipoxygenase enzyme inhibitors (2019), Naunyn Schmiedebergs Arch. Pharmacol., 392, 1491-1502 .
[Menga 2020] Menga, V.; Trono, D. The molecular and functional characterization of the durum wheat lipoxygenase TdLOX2 suggests its role in hyperosmotic stress response (2020), Plants (Basel), 9, 1233 .
[Qian 2017] Qian, H.; Xia, B.; He, Y.; Lu, Z.; Bie, X.; Zhao, H.; Zhang, C.; Lu, F. Expression, purification, and characterization of a novel acidic lipoxygenase from Myxococcus xanthus (2017), Protein Expr. Purif., 138, 13-17 .